Sulfiredoxin-1 (gene SRXN1, UniProt Q9BYN0, HMDBP08815, locus 20p13)

Organism: Homo sapiens
EC: 1.8.98.2
Location: Cytoplasm
General function: Involved in DNA binding
Specific function: Contributes to oxidative stress resistance by reducing cysteine-sulfinic acid formed under exposure to oxidants in the peroxiredoxins PRDX1, PRDX2, PRDX3 and PRDX4. Does not act on PRDX5 or PRDX6. May catalyze the reduction in a multi-step process by acting both as a specific phosphotransferase and a thioltransferase
Domains: ParBc (PF02195)

Associated metabolites
Magnesium

Gene Ontology
Function: sulfiredoxin activity; oxidoreductase activity, acting on a sulfur group of donors; oxidoreductase activity; dna binding; nucleic acid binding; binding; catalytic activity
Process: metabolic process; oxidation reduction

References
PMID 14702039, PMID 15489334, PMID 11780052, PMID 17974005, PMID 15448164, PMID 15590625, PMID 15952770